MNXR167186: reaction in the MetaNetX namespace

Reaction: (2R)-2-hydroxyoctadecanoyl-CoA + sphinganine = N-(2-hydroxyoctadecanoyl)-sphinganine + H(+) + CoA
Mass and charge balanced.
Compounds:
- (2R)-2-hydroxyoctadecanoyl-CoA (MNXM101119; chebi:171666), C39H66N7O18P3S, charge -4, SMILES CCCCCCCCCCCCCCCC[C@@H](O)C(=O)SCCNC(=O)CCNC(=O)[C@H](O)C(C)(C)COP(=O)([O-])OP(=O)([O-])OC[C@H]1O[C@@H](N2C=NC3=C2N=CN=C3N)[C@H](O)[C@@H]1OP(=O)([O-])[O-]
- sphinganine (MNXM733692; chebi:57817), C18H40NO2, charge 1, SMILES CCCCCCCCCCCCCCC[C@@H](O)[C@@H]([NH3+])CO
- N-(2-hydroxyoctadecanoyl)-sphinganine (MNXM106947; chebi:67034), C36H73NO4, charge 0, SMILES CCCCCCCCCCCCCCCCC(O)C(=O)N[C@@H](CO)[C@H](O)CCCCCCCCCCCCCCC
- H(+) (MNXM1; mnx:PROTON), H, charge 1, SMILES [H+]
- CoA (MNXM727276; chebi:57287), C21H32N7O16P3S, charge -4, SMILES CC(C)(COP(=O)([O-])OP(=O)([O-])OC[C@H]1O[C@@H](N2C=NC3=C2N=CN=C3N)[C@H](O)[C@@H]1OP(=O)([O-])[O-])[C@@H](O)C(=O)NCCC(=O)NCCS

The same reaction in each source database:
- Rhea 36615: 2-hydroxyoctadecanoyl-CoA + sphinganine = N-(2-hydroxyoctadecanoyl)-sphinganine + CoA + H(+)
